Superoxides
Sus scrofa, Comparative Toxicogenomics Database, MeSH D013481

Interactions in context:
- MT3 protein binds to and affects the metabolism of Superoxides (PMID 12680700)
- Superoxides affects the reaction [Nitroglycerin results in increased activity of PRKG1 protein] (PMID 18037907)
- [Hypoxanthine co-treated with XDH protein] results in increased chemical synthesis of Superoxides (PMID 21984542)
